ADORA3 (Homo sapiens): relations recorded in Comparative Toxicogenomics Database
This database curates links between chemicals and genes. Its gene-to-gene pairs are inferred by rule, often only because both genes are linked to the same chemical, so the cited papers may not show a direct effect.

ADORA3 has its state changed by AMPD2 [PMID 11520205, 18404447, 20571079, 25496463]; SLC29A1 [PMID 9396714, 11179696, 11520205, 18404447, 20571079, 21283641 and 1 more]; SLC29A2 [PMID 9396714, 11520205, 18404447, 20571079].
ADORA3 is affected by N-ethyl-5'-carboxamidoadenosine; S-(1,2-dichlorovinyl)-L-cysteine [PMID 35811015]; Silver [PMID 26551752]; adenosine [PMID 20067761]; aflatoxin B1 [PMID 27153756]; all-trans-retinoic acid [PMID 15498508]; amiodarone [PMID 19774075]; amphotericin B [PMID 28534445]; benzo[a]pyrene [PMID 27901495]; bisphenol A [PMID 31601247]; cadmium atom [PMID 24376830]; cadmium dichloride [PMID 12160620]; calcitriol [PMID 26485663]; cisplatin [PMID 27594783]; copper(II) sulfate [PMID 19549813]; cyclosporin A [PMID 27989131]; endocannabinoid; indometacin [PMID 17568578]; lipopolysaccharide [PMID 12057914, 20067761, 35811015]; medroxyprogesterone acetate [PMID 20843944]; methotrexate [PMID 17101059]; ozone [PMID 35430440]; pyrazoles; quinolines; sodium dichromate [PMID 17685462].
ADORA3 is affected by sulforaphane [PMID 26833863]; tamibarotene [PMID 15498508].